FOLR3 (Homo sapiens): relations recorded in Recon X
These relations were computed from reaction records, so a cited paper may support only one of the underlying steps.

FOLR3 catalyses a step that follows the step catalysed by HSD17B4 [PMID 1119805, 2383427, 15094208].
FOLR3 catalyses a step that precedes the step catalysed by HSD17B4 [PMID 1119805, 2383427, 15094208]; MTR [PMID 8968736, 9013615, 15094208].
FOLR3 controls transport of the chemical 5-methyltetrahydrofolic acid [PMID 15094208].